Organism: Campylobacter jejuni subsp. jejuni serotype O:23/36 (strain 81-176)

Sub-pathway: L-glutamate 5-semialdehyde from L-glutamate
Step 2 of 2: Gamma-glutamyl phosphate reductase, gene proA (CJJ81176_0583), UniProt A1VYR7, EC 1.2.1.41
  L-glutamate 5-semialdehyde + phosphate + NADP(+) = L-glutamyl 5-phosphate + NADPH + H(+) [RHEA:19541]
  Location: Cytoplasm
  Evidence for the pathway: by sequence model

Pathway: L-proline biosynthesis (amino-acid biosynthesis) in Campylobacter jejuni subsp. jejuni serotype O:23/36 (strain 81-176).
